Organism: Enterobacter sp. (strain 638)

Sub-pathway: L-seryl-tRNA(Sec) from L-serine and tRNA(Sec)
Step 1 of 1: Serine--tRNA ligase, gene serS (Ent638_1417), UniProt A4W8R7, EC 6.1.1.11
  tRNA(Ser) + L-serine + ATP = L-seryl-tRNA(Ser) + AMP + diphosphate + H(+) [RHEA:12292]
  tRNA(Sec) + L-serine + ATP = L-seryl-tRNA(Sec) + AMP + diphosphate + H(+) [RHEA:42580]
  Location: Cytoplasm
  Function: Catalyzes the attachment of serine to tRNA(Ser). Is also able to aminoacylate tRNA(Sec) with serine, to form the misacylated tRNA L-seryl-tRNA(Sec), which will be further converted into selenocysteinyl-tRNA(Sec).
  Evidence for the pathway: by sequence model

Pathway: selenocysteinyl-tRNA(Sec) biosynthesis (aminoacyl-trna biosynthesis) in Enterobacter sp. (strain 638).
